CDK6: innate immunity interactions
Curated in InnateDB. Organism: Homo sapiens.

CDK6 interacts with EGR1 (physical association; CDK6 dna). chromatin immunoprecipitation array, monocyte, peripheral blood, PMID 19374776
CDK6 interacts with IRF4 (physical association; CDK6 dna). chromatin immunoprecipitation assays, B cell, myeloma cell line, PMID 18568025
CDK6 physically interacts with CTNNB1 (physical interaction). coimmunoprecipitation, kidney cell line, PMID 17208333
NFKB2 interacts with CDK6 (physical association; CDK6 dna). chromatin immunoprecipitation assay, fibroblast, dermis, PMID 25255445
RECQL interacts with CDK6 (physical association; CDK6 dna). chromatin immunoprecipitation assay, epithelial cell, breast adenocarcinoma cell line, PMID 24932474
RELB interacts with CDK6 (physical association; CDK6 dna). chromatin immunoprecipitation assay, fibroblast, dermis, PMID 25255445